Regulon: MntR regulon
Organism: Roseiflexus sp. RS-1
Source: RegPrecise 3
Regulator type: Transcription factor
Regulation mode: repressor
Size: 8 genes in 3 operons
Method: comparative genomics reconstruction; positions are relative to the first gene's start codon
Biological process: Manganese homeostasis
Effector: Manganese ion, (Mn2+)
Regulator family: DtxR
Regulator locus tag: RoseRS_3986
Regulog: MntR - Chloroflexia

Regulated operons:
Operon mntR
  Site: GTTTTAGGTCTACCTAAATT at -29 (score 5.5)
  mntR (RoseRS_3986): Mn-dependent transcriptional regulator MntR, DtxR family
Operon MntR2-feoB1-feoB2
  Site: ATTTTAGGAATGCCTAAATT at -85 (score 6.3)
  MntR2 (RoseRS_4512): Mn-dependent transcriptional regulator MntR, DtxR family
  feoB1 (RoseRS_4511): Ferrous iron transport protein B
  feoB2 (RoseRS_4510): Ferrous iron transport protein B
Operon mntA-mntB-mntC-mntD
  Site: GATTTAGGCAAGACAAAATT at -42 (score 5.6)
  mntA (RoseRS_3070): Manganese ABC transporter, periplasmic-binding protein
  mntB (RoseRS_3069): Manganese ABC transporter, ATP-binding protein
  mntC (RoseRS_3068): Manganese ABC transporter, inner membrane permease protein
  mntD (RoseRS_3067): Manganese ABC transporter, inner membrane permease protein
